Particulate Matter (part 42 of 42)
Mus musculus, Comparative Toxicogenomics Database, MeSH D052638

- Particulate Matter results in increased positive regulation of sequestering of triglyceride, in Liver (PMID 29176715)
- [nickel sulfate co-treated with Particulate Matter] results in increased positive regulation of superoxide anion generation, in Adipose Tissue, Brown (PMID 23126276)
- Particulate Matter results in increased positive regulation of superoxide anion generation, in Adipose Tissue, Brown (PMID 23126276)
- Particulate Matter results in increased positive regulation of T cell activation, in Lung (PMID 30812033)
- Particulate Matter results in increased positive regulation of T cell activation, in Spleen (PMID 30812033)
- 2-methyl-2H-pyrazole-3-carboxylic acid (2-methyl-4-o-tolylazophenyl)amide inhibits the reaction [Particulate Matter results in increased positive regulation of T-helper 17 type immune response], in Lung (PMID 29724254)
- IL23A gene mutant form inhibits the reaction [Particulate Matter results in increased positive regulation of T-helper 17 type immune response], in Lung (PMID 29724254)
- Particulate Matter results in increased positive regulation of T-helper 17 type immune response, in Lung (PMID 29724254)
- Particulate Matter results in increased positive regulation of T-helper 17 type immune response, in Spleen (PMID 31086988)
- [Vehicle Emissions results in increased abundance of Particulate Matter] promotes the reaction [OVAL protein results in increased positive regulation of T-helper 17 type immune response], in Lung, Th17 Cells (PMID 24365139)
- Particulate Matter promotes the reaction [[ovalbumin-alum co-treated with Ovalbumin] results in increased positive regulation of T-helper 2 cell cytokine production], in CD4-Positive T-Lymphocytes (PMID 30481581)
- Particulate Matter promotes the reaction [[[ovalbumin-alum co-treated with Ovalbumin] results in increased positive regulation of T-helper 2 cell cytokine production] which results in increased expression of IL4 protein], in CD4-Positive T-Lymphocytes (PMID 30481581)
- [Vehicle Emissions results in increased abundance of Particulate Matter] promotes the reaction [OVAL protein results in increased positive regulation of T-helper 2 cell cytokine production], in Lung, Th2 Cells (PMID 24365139)
- Particulate Matter affects positive regulation of tumor necrosis factor production, in Serum (PMID 24045146)
- Particulate Matter affects positive regulation of tumor necrosis factor production, in Lung (PMID 24045146)
- [Streptozocin co-treated with Particulate Matter] affects positive regulation of tumor necrosis factor production, in Lung (PMID 23147376)
- Particulate Matter results in increased positive regulation of type II interferon production, in Brain (PMID 30812033)
- Particulate Matter promotes the reaction [[Ovalbumin affects prostaglandin metabolic process] which results in increased abundance of Prostaglandin D2], in Lung (PMID 32725971)
- diphenyleneiodonium inhibits the reaction [Glucose promotes the reaction [[Particulate Matter affects protein import into nucleus] which results in increased import of RELA protein]], in Macrophages, Cell Line, Transformed (PMID 37919797)
- diphenyleneiodonium inhibits the reaction [[Particulate Matter affects protein import into nucleus] which results in increased import of RELA protein], in Macrophages, Cell Line, Transformed (PMID 37919797)
- Glucose promotes the reaction [[Particulate Matter affects protein import into nucleus] which results in increased import of RELA protein], in Macrophages, Cell Line, Transformed (PMID 37919797)
- Particulate Matter affects protein import into nucleus, in Macrophages, Cell Line, Transformed (PMID 37919797)
- [Particulate Matter affects protein import into nucleus] which results in increased import of RELA protein, in Macrophages, Cell Line, Transformed (PMID 37919797)
- 3-methyladenine inhibits the reaction [Particulate Matter results in increased protein lipidation involved in autophagosome assembly], in Liver (PMID 29176715)
- MYD88 protein promotes the reaction [Particulate Matter results in increased protein lipidation involved in autophagosome assembly], in Liver (PMID 29176715)
- Particulate Matter results in increased protein lipidation involved in autophagosome assembly, in Liver (PMID 29176715)
- [chelex results in decreased abundance of Metals] inhibits the reaction [Particulate Matter results in increased protein oxidation], in Lung (PMID 26735168)
- mito-carboxy proxyl inhibits the reaction [Particulate Matter results in increased protein oxidation], in Pulmonary Alveoli, Epithelial Cells, Cells, Cultured (PMID 22355787)
- Particulate Matter results in increased protein oxidation, in Aorta (PMID 27128347)
- Particulate Matter results in increased protein oxidation, in Lung (PMID 26735168)
- Particulate Matter results in increased protein oxidation, in Pulmonary Alveoli, Epithelial Cells, Cells, Cultured (PMID 22355787)
- [Rotenone co-treated with Particulate Matter] results in increased protein oxidation, in Substantia Nigra (PMID 33823232)
- Sirolimus inhibits the reaction [[Rotenone co-treated with Particulate Matter] results in increased protein oxidation], in Substantia Nigra (PMID 33823232)
- SOD3 protein inhibits the reaction [Particulate Matter results in increased protein oxidation], in Lung (PMID 27128347)
- [Vehicle Emissions results in increased abundance of Particulate Matter] which affects protein oxidation, in Heart (PMID 29709705)
- [Vehicle Emissions results in increased abundance of Particulate Matter] which affects protein oxidation, in Liver (PMID 29709705)
- [Vehicle Emissions results in increased abundance of Particulate Matter] which affects protein oxidation, in Lung (PMID 29709705)
- Glutathione inhibits the reaction [[[Vehicle Emissions results in increased abundance of Particulate Matter] which results in decreased protein sulfhydration] which results in decreased expression of ATP5F1A protein modified form], in Testis, Epithelial Cells, Cell Line, Transformed (PMID 38768936)
- GYY 4137 inhibits the reaction [[[Vehicle Emissions results in increased abundance of Particulate Matter] which results in decreased protein sulfhydration] which results in decreased expression of ATP5F1A protein modified form], in Testis, Epithelial Cells, Cell Line, Transformed (PMID 38768936)
- [Vehicle Emissions results in increased abundance of Particulate Matter] which results in decreased protein sulfhydration, in Testis, Epithelial Cells, Cell Line, Transformed (PMID 38768936)
- [[Vehicle Emissions results in increased abundance of Particulate Matter] which results in decreased protein sulfhydration] which results in decreased expression of ATP5F1A protein modified form, in Testis, Epithelial Cells, Cell Line, Transformed (PMID 38768936)
- [Air Pollutants results in increased abundance of Particulate Matter] which results in decreased proton-transporting ATP synthase activity, rotational mechanism, in Brain, Mitochondria (PMID 39180775)
- [Air Pollutants results in increased abundance of Particulate Matter] which affects purine nucleoside metabolic process, in Plasma (PMID 39002939)
- [[Air Pollutants results in increased abundance of Particulate Matter] which affects purine nucleoside metabolic process] which affects the abundance of Adenosine, in Plasma (PMID 39002939)
- [Air Pollutants results in increased abundance of Particulate Matter] which affects pyrimidine nucleoside metabolic process, in Plasma (PMID 39002939)
- [[Air Pollutants results in increased abundance of Particulate Matter] which affects pyrimidine nucleoside metabolic process] which affects the abundance of Deoxycytidine, in Plasma (PMID 39002939)
- [Air Pollutants results in increased abundance of Particulate Matter] which results in increased pyroptosis, in Lung, Macrophages (PMID 34029838)
- benzyloxycarbonyltyrosyl-valyl-alanyl-aspartic acid fluoromethyl ketone inhibits the reaction [[Air Pollutants results in increased abundance of Particulate Matter] which results in increased pyroptosis], in Lung, Macrophages (PMID 34029838)
- Particulate Matter results in increased reactive nitrogen species metabolic process, in Nasal Cavity, Epithelium (PMID 27187980)
- Acetylcysteine inhibits the reaction [Particulate Matter results in increased reactive oxygen species biosynthetic process], in Lung, Epithelial Cells, Cell Line, Intracellular Space (PMID 28555929)
- Particulate Matter results in increased reactive oxygen species biosynthetic process, in Lung (PMID 30641076)
- Particulate Matter results in increased reactive oxygen species biosynthetic process, in Lung, Epithelial Cells, Cell Line, Intracellular Space (PMID 28555929)
- Acetylcysteine inhibits the reaction [[[Air Pollutants, Occupational results in increased abundance of Particulate Matter] which affects reactive oxygen species metabolic process] which results in increased abundance of Reactive Oxygen Species], in Lung, Epithelial Cells, Cell Line, Intracellular Space (PMID 27208422)
- Acetylcysteine inhibits the reaction [[Particulate Matter affects reactive oxygen species metabolic process] which results in increased abundance of Reactive Oxygen Species], in Lung, Epithelial Cells, Cell Line, Intracellular Space (PMID 27208422)
- [Air Pollutants, Occupational results in increased abundance of Particulate Matter] which affects reactive oxygen species metabolic process, in Lung, Epithelial Cells, Cell Line, Intracellular Space (PMID 27208422)
- [[Air Pollutants, Occupational results in increased abundance of Particulate Matter] which affects reactive oxygen species metabolic process] which results in increased abundance of Reactive Oxygen Species, in Lung, Epithelial Cells, Cell Line, Intracellular Space (PMID 27208422)
- [Air Pollutants results in increased abundance of Particulate Matter] which affects reactive oxygen species metabolic process, in Lung (PMID 33780121)
- [[Air Pollutants results in increased abundance of Particulate Matter] which affects reactive oxygen species metabolic process] which results in increased abundance of Reactive Oxygen Species, in Lung (PMID 33780121)
- chelex inhibits the reaction [[[Air Pollutants, Occupational results in increased abundance of Particulate Matter] which affects reactive oxygen species metabolic process] which results in increased abundance of Reactive Oxygen Species], in Lung, Epithelial Cells, Cell Line, Intracellular Space (PMID 27208422)
- chelex inhibits the reaction [[Particulate Matter affects reactive oxygen species metabolic process] which results in increased abundance of Reactive Oxygen Species], in Lung, Epithelial Cells, Cell Line, Intracellular Space (PMID 27208422)
- Glutathione inhibits the reaction [[[Vehicle Emissions results in increased abundance of Particulate Matter] which results in increased reactive oxygen species metabolic process] which results in increased abundance of Reactive Oxygen Species], in Testis, Epithelial Cells, Cell Line, Transformed, Intracellular Space (PMID 38768936)
- GYY 4137 inhibits the reaction [[[Vehicle Emissions results in increased abundance of Particulate Matter] which results in increased reactive oxygen species metabolic process] which results in increased abundance of Reactive Oxygen Species], in Testis, Epithelial Cells, Cell Line, Transformed, Intracellular Space (PMID 38768936)
- [Lipopolysaccharides affects the susceptibility to [Air Pollutants results in increased abundance of Particulate Matter]] which results in increased reactive oxygen species metabolic process, in Bone Marrow, Macrophages, Cells, Cultured (PMID 37062408)
- [[Lipopolysaccharides affects the susceptibility to [Air Pollutants results in increased abundance of Particulate Matter]] which results in increased reactive oxygen species metabolic process] which results in increased abundance of Reactive Oxygen Species, in Bone Marrow, Macrophages, Cells, Cultured (PMID 37062408)
- Particulate Matter affects reactive oxygen species metabolic process, in Lung, Epithelial Cells, Cell Line, Intracellular Space (PMID 27208422)
- [Particulate Matter affects reactive oxygen species metabolic process] which results in increased abundance of Reactive Oxygen Species, in Lung, Epithelial Cells, Cell Line, Intracellular Space (PMID 27208422)
- Particulate Matter results in increased reactive oxygen species metabolic process, in Macrophages, Cell Line (PMID 21384498)
- Particulate Matter results in increased reactive oxygen species metabolic process, in Cell Line, Tumor (PMID 16298680)
- [Vehicle Emissions results in increased abundance of Particulate Matter] which results in increased reactive oxygen species metabolic process, in Myocytes, Cardiac, Cell Line (PMID 36246901)
- [Vehicle Emissions results in increased abundance of Particulate Matter] which results in increased reactive oxygen species metabolic process, in Testis, Epithelial Cells, Cell Line, Transformed (PMID 38768936)
- [[Vehicle Emissions results in increased abundance of Particulate Matter] which results in increased reactive oxygen species metabolic process] which results in increased abundance of Reactive Oxygen Species, in Myocytes, Cardiac, Cell Line, Intracellular Space (PMID 36246901)
- [[Vehicle Emissions results in increased abundance of Particulate Matter] which results in increased reactive oxygen species metabolic process] which results in increased abundance of Reactive Oxygen Species, in Testis, Epithelial Cells, Cell Line, Transformed, Intracellular Space (PMID 38768936)
- ADRA2B protein promotes the reaction [Particulate Matter promotes the reaction [Sodium Chloride, Dietary affects regulation of blood pressure]], in Blood (PMID 30812033)
- Particulate Matter affects regulation of blood pressure, in Cardiovascular System (PMID 31086988)
- Particulate Matter affects regulation of blood pressure, in Body Regions (PMID 33605513)
- Particulate Matter promotes the reaction [Sodium Chloride, Dietary affects regulation of blood pressure], in Blood (PMID 30812033)
- [Air Pollutants results in increased abundance of Particulate Matter] which affects regulation of cell size, in Adipose Tissue, Brown, Adipocytes (PMID 38705039)
- Particulate Matter affects regulation of cell size, in Adipose Tissue, White, Adipocytes (PMID 23573366)
- [Air Pollutants results in increased abundance of Particulate Matter] which affects regulation of heart rate, in Heart (PMID 39002939)
- [Air Pollutants results in increased abundance of Particulate Matter] which affects regulation of heart rate, in Fetus, Heart (PMID 39002939)
- [Air Pollutants results in increased abundance of Particulate Matter] which affects regulation of heart rate, in Umbilical Arteries (PMID 39002939)
- [Particulate Matter co-treated with Acrolein] affects regulation of heart rate, in Heart (PMID 30351402)
- TRPA1 gene mutant form inhibits the reaction [[Particulate Matter co-treated with Acrolein] affects regulation of heart rate], in Heart (PMID 30351402)
- [[Coal results in increased abundance of Particulate Matter] which co-treated with OVA protein] affects regulation of immunoglobulin production, in Serum (PMID 30713661)
- Particulate Matter affects regulation of insulin secretion, in Blood (PMID 31086988)
- [Particulate Matter affects regulation of interleukin-17 production] which results in increased expression of IL17A mRNA, in Lung (PMID 20562226)
- Particulate Matter affects regulation of intestinal epithelial structure maintenance, in Intestines (PMID 21658250)
- Particulate Matter affects regulation of mitochondrial membrane potential, in Pulmonary Alveoli, Epithelial Cells, Cell Line, Mitochondria (PMID 37126650)
- [Vehicle Emissions results in increased abundance of Particulate Matter] which affects regulation of mitochondrial membrane potential, in Myocytes, Cardiac, Cell Line, Mitochondria (PMID 36246901)
- [Vehicle Emissions results in increased abundance of Particulate Matter] which affects regulation of mitochondrial membrane potential, in Testis, Epithelial Cells, Cell Line, Transformed, Mitochondria (PMID 38768936)
- Particulate Matter affects regulation of pH, in Nasal Mucosa, Mucus (PMID 26942683)
- Particulate Matter affects regulation of type 2 immune response, in Lung (PMID 20562226)
- AHR gene mutant form inhibits the reaction [[Particulate Matter co-treated with Free Radicals] affects relaxation of vascular associated smooth muscle], in Aorta, Endothelium, Vascular (PMID 38310335)
- [Particulate Matter co-treated with Free Radicals] affects relaxation of vascular associated smooth muscle, in Aorta, Endothelium, Vascular (PMID 38310335)
- [Coal results in increased abundance of Particulate Matter] promotes the reaction [OVAL protein affects respiratory system process], in Lung (PMID 30713661)
- Particulate Matter results in decreased respiratory system process, in Lung (PMID 39656800)
- Particulate Matter results in decreased response to insulin, in Blood (PMID 27128347)
- Particulate Matter results in increased response to organic substance, in Liver, Hepatocytes, Cells, Cultured (PMID 29864471)
- [Particulate Matter results in increased response to organic substance] results in increased susceptibility to [Palmitates co-treated with Lipopolysaccharides], in Liver, Hepatocytes, Cells, Cultured (PMID 29864471)
- [Particulate Matter results in increased response to organic substance] which results in increased susceptibility to Palmitates, in Liver, Hepatocytes, Cells, Cultured (PMID 29864471)
- Acetylcysteine inhibits the reaction [Particulate Matter results in increased response to oxidative stress], in Macrophages, Cells, Cultured (PMID 27393915)
- Acetylcysteine inhibits the reaction [Particulate Matter results in increased response to oxidative stress], in RAW 264.7 Cells (PMID 27393915)
- Particulate Matter affects response to oxidative stress (PMID 24045146)
- Particulate Matter results in increased response to oxidative stress, in Macrophages, Cells, Cultured (PMID 27393915)
- Particulate Matter results in increased response to oxidative stress, in RAW 264.7 Cells (PMID 27393915)
- [Streptozocin co-treated with Particulate Matter] affects response to oxidative stress, in Lung (PMID 23147376)
- [Air Pollutants results in increased abundance of Particulate Matter] which results in increased RNA methylation, in Lung (PMID 30731271)
- Particulate Matter results in decreased Sertoli cell development, in Testis (PMID 29165613)
- Particulate Matter results in decreased social behavior (PMID 29337904)
- Particulate Matter results in decreased spermatid development, in Seminiferous Tubules (PMID 29165613)
- Particulate Matter results in decreased spermatid development, in Testis, Spermatids (PMID 38649348)
- Particulate Matter results in decreased spermatocyte division, in Seminiferous Tubules (PMID 29165613)
- Particulate Matter results in decreased spermatogenesis, in Testis, Spermatozoa (PMID 38649348)
- Melatonin inhibits the reaction [[Particulate Matter co-treated with Dietary Fats] results in decreased sperm motility], in Testis, Spermatozoa (PMID 37994397)
- [Particulate Matter co-treated with Dietary Fats] results in decreased sperm motility, in Testis, Spermatozoa (PMID 37994397)
- [Air Pollutants results in increased abundance of Particulate Matter] which affects sphingolipid metabolic process, in Liver (PMID 36858098)
- [[Air Pollutants results in increased abundance of Particulate Matter] which affects sphingolipid metabolic process] which results in increased abundance of Sphingomyelins, in Liver (PMID 36858098)
- [Air Pollutants results in increased abundance of Particulate Matter] which affects steroid metabolic process, in Urine (PMID 33241196)
- [Air Pollutants results in increased abundance of Particulate Matter] which affects steroid metabolic process, in Plasma (PMID 33241196)
- [[Air Pollutants results in increased abundance of Particulate Matter] which affects steroid metabolic process] which results in increased abundance of Corticosterone, in Urine (PMID 33241196)
- [[Air Pollutants results in increased abundance of Particulate Matter] which affects steroid metabolic process] which results in increased abundance of Corticosterone, in Plasma (PMID 33241196)
- Particulate Matter affects superoxide anion generation, in Adipose Tissue, Brown (PMID 21745393)
- Particulate Matter affects superoxide anion generation, in Liver (PMID 20554909)
- [Particulate Matter affects superoxide anion generation] which affects the abundance of Superoxides, in Adipose Tissue, Brown (PMID 21745393)
- [Particulate Matter affects superoxide anion generation] which results in increased abundance of Superoxides, in Liver (PMID 20554909)
- [Air Pollutants, Occupational results in increased abundance of Particulate Matter] which results in decreased superoxide dismutase activity, in Lung, Epithelial Cells, Cell Line (PMID 27208422)
- [Air Pollutants results in increased abundance of Particulate Matter] which results in decreased superoxide dismutase activity, in Lung (PMID 33780121)
- Particulate Matter results in decreased superoxide dismutase activity, in Lung, Epithelial Cells, Cell Line (PMID 27208422)
- Particulate Matter results in increased superoxide dismutase activity, in Lung (PMID 30641076)
- [Vehicle Emissions results in increased abundance of Particulate Matter] which results in decreased superoxide dismutase activity, in Testis, Epithelial Cells, Cell Line, Transformed (PMID 38768936)
- Particulate Matter results in decreased swimming behavior (PMID 38739786)
- CXCR3 protein affects the reaction [Particulate Matter results in decreased T cell activation], in Spleen, T-Lymphocytes (PMID 22160305)
- CXCR3 protein affects the reaction [Particulate Matter results in increased T cell activation], in Lung, T-Lymphocytes (PMID 22160305)
- Particulate Matter affects the reaction [CXCR3 protein affects T cell activation], in Plasma, T-Lymphocytes (PMID 22160305)
- Particulate Matter results in decreased T cell activation, in Spleen, T-Lymphocytes (PMID 22160305)
- Particulate Matter results in increased T cell activation, in Lung, T-Lymphocytes (PMID 22160305)
- CXCR3 protein affects the reaction [Particulate Matter affects T cell homeostasis], in Lung (PMID 22160305)
- Particulate Matter affects T cell homeostasis, in Lung (PMID 22160305)
- [Vehicle Emissions results in increased abundance of Particulate Matter] which results in increased T cell migration, in Lung, CD8-Positive T-Lymphocytes (PMID 25848680)
- Particulate Matter results in increased T cell proliferation, in Bone Marrow, T-Lymphocytes (PMID 22160305)
- Particulate Matter results in increased T cell proliferation involved in immune response, in Lung, CD4-Positive T-Lymphocytes (PMID 22160305)
- Particulate Matter results in increased T cell proliferation involved in immune response, in Lung, CD8-Positive T-Lymphocytes (PMID 22160305)
- Particulate Matter results in increased T cell proliferation involved in immune response, in Plasma, CD8-Positive T-Lymphocytes (PMID 22160305)
- Particulate Matter results in decreased testosterone secretion, in Serum (PMID 29165613)
- AHR protein affects the reaction [Particulate Matter promotes the reaction [Antigens, Dermatophagoides results in increased T follicular helper cell differentiation]], in Lung, T Follicular Helper Cells (PMID 36975775)
- Particulate Matter promotes the reaction [Antigens, Dermatophagoides results in increased T follicular helper cell differentiation], in Lung, T Follicular Helper Cells (PMID 36975775)
- Particulate Matter promotes the reaction [Dietary Fats results in increased triglyceride biosynthetic process], in Serum (PMID 29571893)
- Particulate Matter results in increased triglyceride biosynthetic process, in Serum (PMID 29571893)
- Particulate Matter results in decreased triglyceride homeostasis, in Plasma (PMID 29176715)
- [Particulate Matter results in decreased triglyceride homeostasis] which results in increased abundance of Triglycerides, in Plasma (PMID 29176715)
- [Air Pollutants results in increased abundance of Particulate Matter] which affects triglyceride metabolic process, in Plasma (PMID 32780721)
- [Air Pollutants results in increased abundance of Particulate Matter] which affects triglyceride metabolic process, in Liver (PMID 32780721, 36858098)
- [[Air Pollutants results in increased abundance of Particulate Matter] which affects triglyceride metabolic process] which results in decreased abundance of Triglycerides, in Liver (PMID 36858098)
- [[Air Pollutants results in increased abundance of Particulate Matter] which affects triglyceride metabolic process] which results in increased abundance of Triglycerides, in Plasma (PMID 32780721)
- [[Air Pollutants results in increased abundance of Particulate Matter] which affects triglyceride metabolic process] which results in increased abundance of Triglycerides, in Liver (PMID 32780721)
- [Air Pollutants results in increased abundance of Particulate Matter] affects the reaction [Phenylephrine results in increased vasoconstriction], in Aorta, Thoracic (PMID 34327871)
- [Air Pollutants results in increased abundance of Particulate Matter] inhibits the reaction [Phenylephrine results in increased vasoconstriction], in Mesenteric Artery, Superior (PMID 35247710)
- IKBKB protein affects the reaction [Particulate Matter promotes the reaction [Phenylephrine results in increased vasoconstriction]], in Aorta (PMID 29410383)
- Particulate Matter promotes the reaction [Phenylephrine results in increased vasoconstriction], in Aorta (PMID 29410383)
- Particulate Matter promotes the reaction [Serotonin results in increased vasoconstriction], in Aorta (PMID 30963444)
- TLR3 protein affects the reaction [[Air Pollutants results in increased abundance of Particulate Matter] inhibits the reaction [Phenylephrine results in increased vasoconstriction]], in Mesenteric Artery, Superior (PMID 35247710)
- [TLR3 protein affects the susceptibility to [Air Pollutants results in increased abundance of Particulate Matter]] affects the reaction [Serotonin results in increased vasoconstriction], in Aorta (PMID 35247710)
- [Air Pollutants results in increased abundance of Particulate Matter] inhibits the reaction [Acetylcholine results in increased vasodilation], in Mesenteric Artery, Superior (PMID 35247710)
- [GCLM gene mutant form affects the susceptibility to Particulate Matter] affects the reaction [Acetylcholine results in increased vasodilation], in Aorta (PMID 23808636)
- IKBKB protein affects the reaction [Particulate Matter inhibits the reaction [Acetylcholine results in increased vasodilation]], in Aorta (PMID 29410383)
- Particulate Matter inhibits the reaction [Acetylcholine results in increased vasodilation], in Aorta (PMID 29410383, 30963444)
- [Air Pollutants results in increased abundance of Particulate Matter] which affects visual learning, in Hippocampus (PMID 34150234)
- Particulate Matter affects visual learning (PMID 21727897)
